Pathway figure: Identification of Conserved Moieties in Metabolic Networks by Graph Theoretical Analysis of Atom Transition Networks
Paper: Identification of Conserved Moieties in Metabolic Networks by Graph Theoretical Analysis of Atom Transition Networks. Hulda S. Haraldsdóttir, et al. PLoS Comput Biol. 2016 Nov;12(11):e1004999. PMC5117560, Fig 9

Caption: The five pools from are coupled into a gearwheel-like mechanism. An increase in the NAD/NADH concentration ratio would affect driving forces in the direction shown. (a) Any reactions that interconvert NAD and NADH would be driven in the direction of increased NAD consumption. These include reactions of glycolysis and the TCA cycle, reactions converting malate and lactate to pyruvate, and reactions converting pyruvate, ethanol, and acetaldehyde to acetyl CoA. In short, NAD/NADH coupled reactions would be driven in the direction of increased acetyl CoA production from available carbon sources. (b) The increased NAD/NADH concentration ratio would also affect driving forces through reactions that couple the NAD pool to other cofactor pools. Altered flux through these reactions would in turn affect concentration ratios within those pools which are coupled to their own sets of reactions. (c) An increased NADP/NADPH ratio would drive flux through the pentose phosphate pathway and conversion of glutamate to alpha-ketoglutarate. An increased Q8/Q8H2 ratio would inhibit flux through the electron transport chain. Increased acetyl-CoA/CoA and succinyl-CoA/CoA ratios would drive acetate production and TCA cycle reactions, respectively, which are coupled to ATP production from ADP. (d) An increase in the ATP/ADP ratio resulting from increased flux through these reactions would drive ATP consuming reactions. In iCore, ATP consuming reactions are mainly found in gluconeogenesis so the increased ATP/ADP ratio would counteract the effects of an increased NAD/NADH ratio to some extent.
